Complex: TTN-TCAP complex
Species: Homo sapiens
Database: CORUM
Functions: muscle filament sliding; sarcomere organization; cardiac myofibril assembly; cardiac muscle cell development
Purification: imaging technique
Reference: PMID 19622741

Subunits (2):
- TCAP (titin-cap): Telethonin
- TTN (titin): Titin
